Predicted human protein complexes, hu.MAP 2.0, confidence level 3 of 5 (1 is the highest)

Complex 01423: EXOC6B, IL1R2
Complex 01426: ADSS2, DPP3
Complex 01433: EXOC6, EXOC4, EXOC7
Complex 01472: CCDC12, ZNF830, CRNKL1, CWC15, CDC40, RBM22, XAB2, ISY1, SNW1, PPIE, SYF2, AQR
Complex 01480: NDUFS6, NDUFA7
Complex 01500: ZNF302, ZNF391, VWCE
Complex 01507: UFC1, SOD1, CNN3
Complex 01515: DDX39B, CWC27, LSM6, LSM7, LSM8, LSM1, LSM2, LSM4, LSM3
Complex 01530: PABPC1L, HNRNPDL, PAIP1, MKRN2
Complex 01551: GPATCH1, DCAF13, SH2B2, WDR83, ZHX1
Complex 01564: ARHGAP1, GOLPH3
Complex 01569: STEAP3, TMEFF1, FGF2
Complex 01574: LACTB2, GSTO1, PARK7, NIT1, ITPA
Complex 01579: FAHD2A, FAHD2B, BOLA3
Complex 01583: GMPS, DUT
Complex 01592: HMG20A, KDM1A, RCOR1, RCOR3
Complex 01593: SKAP1, SKAP2, PAX3
Complex 01599: CDRT15L2, CDRT15, MAP4K5
Complex 01610: CRNKL1, CWC15, SNW1, ESS2
Complex 01616: STIM1, STIM2
Complex 01620: MAGT1, TCTN1, STT3B
Complex 01623: LRIG1, LRIG3
Complex 01626: MICAL3, CERKL
Complex 01628: NUP214, NUP62, NUP88, NUP54
Complex 01641: PTPN23, GAREM1, GRAP2, GAB2, GAB1
Complex 01642: SOWAHC, FBRSL1, DCAF7, AUTS2, SOWAHA
Complex 01663: ADD1, ADD2
Complex 01682: JUNB, FOSB
Complex 01684: TRIM62, NRGN
Complex 01705: NUP153, KPNA2, VIM
Complex 01712: H2BC13, ZNHIT1, ACTR6, BAHD1, MIER1, H2BC1
Complex 01716: LGALS3BP, SPRYD3
Complex 01725: KRT1, DSP, JUP
Complex 01741: PPIAL4D, AKR1A1, GSR
Complex 01755: GSTZ1, FABP5, ETFA
Complex 01770: TUBA8, RBM47, A1CF
Complex 01789: TBC1D31, CCDC77, CEP72, MIB1
Complex 01834: ATP1A2, ROGDI, DMXL2, DMXL1, WDR7
Complex 01845: SINHCAF, ARID4A, BRMS1L, SIN3A, BRMS1, ING1
Complex 01852: ARHGAP42, TNS3, DEF6